MNXR179307: BIS(5'-ADENOSYL)-TRIPHOSPHATASE-RXN

Reaction: P(1),P(3)-bis(5'-adenosyl) triphosphate = ADP + AMP
Not balanced or not checked.
Compounds:
- P(1),P(3)-bis(5'-adenosyl) triphosphate (MNXM3683; chebi:58529), C20H24N10O16P3, charge -3, SMILES NC1=C2N=CN([C@@H]3O[C@H](COP(=O)([O-])OP(=O)([O-])OP(=O)([O-])OC[C@H]4O[C@@H](N5C=NC6=C(N)N=CN=C65)[C@H](O)[C@@H]4O)[C@@H](O)[C@H]3O)C2=NC=N1
- ADP (MNXM40333; chebi:456216), C10H12N5O10P2, charge -3, SMILES NC1=NC=NC2=C1N=CN2[C@@H]1O[C@H](COP(=O)([O-])OP(=O)([O-])[O-])[C@@H](O)[C@H]1O
- AMP (MNXM728294; chebi:456215), C10H12N5O7P, charge -2, SMILES NC1=NC=NC2=C1N=CN2[C@@H]1O[C@H](COP(=O)([O-])[O-])[C@@H](O)[C@H]1O

The same reaction in each source database:
- ModelSEED rxn30624 (BIS(5'-ADENOSYL)-TRIPHOSPHATASE-RXN; reac_214): ApppA = ADP + AMP
